Pathway figure: Glycosylation of a viral glycoprotein in the classical mammalian N-linked and mucin-type O-linked pathways
Paper: Exploitation of glycosylation in enveloped virus pathobiology. Yasunori Watanabe, et al. Biochim Biophys Acta Gen Subj. 2019 Oct;1863(10):1480-1497. PMC6686077, Fig. 1
Text mining of the figure suggests these Homo sapiens genes: THRA, CISH, SLC13A5, ESR1, MGAT1, C2, THRB, GAL

Caption: Glycosylation of a viral glycoprotein in the classical mammalian N-linked and mucin-type O-linked pathways. (A) Viral classes containing predominantly enveloped and non-enveloped viruses are coloured in blue and grey, respectively. Although not enveloped, viruses such as rotaviruses can also exploit the host-glycosylation pathways to modify their proteins. (B) Following mRNA synthesis, the mature tri-glucosylated N-linked glycan precursor, dolichol-P-P-glycan, is co-translationally transferred en bloc by oligosaccharyltransferase to the asparagine residue of an Asn-X-Ser/Thr sequon on a nascent polypeptide chain. Following transfer of the precursor glycan to the protein, glucosidases in the ER remove the three glucose residues while the protein folds in the Calnexin/Calreticulin cycle. A series of ER and Golgi mannosidases subsequently cleave mannose residues down to the Man5GlcNAc2 glycan. The action of GlcNAc transferase-I (GlcNAcT-I) initiates the first branch of the N-glycan. Once α-Mannosidase II removes the two remaining outer mannose residues, other glycan processing enzymes such as galactosyl-, fucosyl- and sialyl-transferases, can act to construct a huge assortment of complex-type glycans. (C) The mucin-type O-linked glycosylation pathway is initiated by a family of ppGalNAc transferases that covalently link a N-acetylgalactosamine (GalNAc) monosaccharide to any serine, threonine and tyrosine residue. Following this conjugation, a series of glycosyltransferases can act upon the primary GalNAc residue to generate the four common O-linked glycan cores. Each of these cores can be extended and processed further to generate numerous mucin-type O-linked glycans. Glycans are presented using Consortium for Functional Glycomics symbolic nomenclature and Oxford system linkages [], as per the key.
